Salicylate
KEGG compound C00805
Also called: o-Hydroxybenzoic acid; Salicylic acid

[Properties]
* Formula: C7H6O3
* Exact mass: 138.0317
* Mol weight: 138.12

[Reactions]
* Salicylate + Oxygen + NADH + H+ <=> Catechol + CO2 + NAD+ + H2O (R00818, EC 1.14.13.1)
* Salicylaldehyde + NAD+ + H2O <=> Salicylate + NADH + H+ (R02941, EC 1.2.1.65, 1.2.1.-)
* Aspirin + H2O <=> Salicylate + Acetate (R02942, EC 3.1.1.55)
* 2-Hydroxy-6-oxo-6-(2-hydroxyphenyl)-hexa-2,4-dienoate + H2O <=> Salicylate + 2-Hydroxy-2,4-pentadienoate (R05360, EC 3.7.1.-)
* 3-(2-Hydroxyphenyl)propanoate + ATP + CoA + FAD + NAD+ <=> Salicylate + AMP + Diphosphate + FADH2 + Acetyl-CoA + NADH + H+ (R05537)
* Isochorismate <=> Salicylate + Pyruvate (R06602, EC 4.2.99.21)
* Chorismate <=> Salicylate + Pyruvate (R06603)
* 2-Hydroxyisophthalic acid <=> Salicylate + CO2 (R06925, EC 4.1.1.-)
* 2,3-Dihydroxynaphthalene <=> Salicylate (R07695)
* Salicylate + NADH + Oxygen + H+ <=> 2,5-Dihydroxybenzoate + NAD+ + H2O (R07709, EC 1.14.13.172)
* Salicylate + NADPH + Oxygen + H+ <=> 2,5-Dihydroxybenzoate + NADP+ + H2O (R07710, EC 1.14.13.172)
* Benzoate + NADPH + Oxygen <=> Salicylate + NADP+ + H2O (R08838, EC 1.14.13.-)
* Salicylate <=> Phenol + CO2 (R09539, EC 4.1.1.91)
* S-Adenosyl-L-methionine + Salicylate <=> S-Adenosyl-L-homocysteine + Methyl salicylate (R10448, EC 2.1.1.274)
* ATP + Salicylate <=> (Salicyl)adenylate + Diphosphate (R12640, EC 6.2.1.61, 6.2.1.65)
* ATP + Salicylate + CoA <=> AMP + Diphosphate + 2-Hydroxybenzoyl-CoA (R12642, EC 6.2.1.65)
* ATP + Salicylate + Peptidyl-carrier protein <=> AMP + Diphosphate + Salicyl-[peptidyl-carrier protein] (R12805, EC 6.2.1.61)

[Pathways]
* Dioxin degradation (map00621)
* Polycyclic aromatic hydrocarbon degradation (map00624)
* Naphthalene degradation (map00626)
* Biosynthesis of various alkaloids (map00996)
* Biosynthesis of siderophore group nonribosomal peptides (map01053)
* Biosynthesis of phenylpropanoids (map01061)
* Biosynthesis of plant hormones (map01070)
* Metabolic pathways (map01100)
* Biosynthesis of secondary metabolites (map01110)
* Microbial metabolism in diverse environments (map01120)
* Degradation of aromatic compounds (map01220)
* Plant hormone signal transduction (map04075)
* Bile secretion (map04976)

[Modules]
* Naphthalene degradation, naphthalene => salicylate (M00534)
* Salicylate degradation, salicylate => gentisate (M00638)

[Comment]
* Same as: D00097

[Cross-references]
* CAS: 69-72-7
* PubChem: 4063
* ChEBI: 16914 30762
* KNApSAcK: C00000206
* PDB-CCD: SAL[PDBj]
* J-GLOBAL: J2.370A
